Organism: Homo sapiens
Source: DisGeNet, disease

Members (136):
ACBD6, ADK, ADRA2B, AHI1, ALDH5A1, AP4E1, AP4M1, APC, ARL14EP, ASCC3, ASCL1, BBS7, BDNF, C12orf57, CA8, CACNA1G, CALCA, CAPN10, CASP2, CCBE1, CCNA2, CHL1, CIC, CNDP1, CNKSR1, COL18A1, COQ5, DCC, DEAF1, DISC1, DNMT3A, DOCK8, DYNC1H1, EEF1B2, ELP2, ENTPD1, ERLIN2, FASN, FGFR2, FMR1, FOLR1, FOXG1, FRY, GAMT, GNAS, GON4L, GRIN2B, H3-4, H4C4, HDAC4
HEXA, HYCC1, INPP4A, INPP5E, KANSL1, KCNA2, KDM5A, KDM5C, KDM6B, KIF7, KIFBP, L2HGDH, LAMA1, LARP7, LETM1, LINS1, MAN1B1, MCC, MECP2, MED13L, MEF2C, METTL23, MFSD2A, NAA15, NAGLU, NDST1, NF1, NRXN1, NSD1, NTF4, PARP1, PAX6, PDHX, PECR, PEX6, PHIP, PMM2, POLR3B, PRKCG, PRKRA, PRRT2, PTCHD1, PTEN, RAB39B, RABL6, RAI1, RALGDS, RGS7, SC5D, SCAPER
SCN1A, SCN8A, SETBP1, SHANK2, SHANK3, SIN3A, SLC2A1, SLC31A1, SLC4A10, SNX14, SRD5A3, SRGAP3, STAG1, STRA6, SURF1, SYNGAP1, TAF2, TH, TMCO1, TMEM135, TRMT1, TSEN2, TSEN34, TSEN54, TTI2, UBR7, UROC1, VIP, VRK1, WDR45B, WDR62, YY1, ZBTB40, ZCCHC8, ZMYM2, ZNF526

Category: Mental Retardation, Psychosocial